Intercellular Communication in the Islet of Langerhans in Health and Disease
Intercellular Communication in the Islet of Langerhans in Health and Disease. Xue Wen Ng, et al. Compr Physiol. ;11(3):2191-2225. PMC8985231, F9

Intracellular and intercellular pathway mechanisms that regulate somatostatin secretion in the δ-cell.

Automatic matches of the figure's words to Mus musculus gene names (unchecked): ac, cac, Epha6, Wo
